# Iodine (JP19/USP)
KEGG drug D00108
Also called: Cadex (TN)

[Properties]
- Formula: I2
- Exact mass: 253.8089
- Mol weight: 253.81

[Efficacy]
- Anti-ulcerative (skin), Disinfectant (topical), Pharmaceutic aid

[Classification]
- Anatomical Therapeutic Chemical (ATC) classification > D DERMATOLOGICALS > D08 ANTISEPTICS AND DISINFECTANTS > D08A ANTISEPTICS AND DISINFECTANTS > D08AG Iodine products > D08AG03 Iodine
- Therapeutic category of drugs in Japan > 2  Agents affecting individual organs > 26  Epidermides > 261  Antimicrobial agents > 2612  Iodates
- Therapeutic category of drugs in Japan > 2  Agents affecting individual organs > 26  Epidermides > 269  Miscellaneous > 2699  Others
- Therapeutic category of drugs in Japan > 2  Agents affecting individual organs > 27  Dental preparations > 279  Miscellaneous > 2790  Miscellaneous
- Therapeutic category of drugs in Japan > 7  Agents not mainly for therapeutic purpose > 71  Dispensing medicines > 719  Miscellaneous > 7190  Miscellaneous
- Classification of Japanese OTC drugs > Agents for integumentary system > 54 Disinfectants (incl. special bandages)
- Classification of Japanese OTC drugs > Agents for dental and stomatological use > 73 Stomatologic and laryngologic remedies (incl. toche without claims for cough and phlegm)
- Risk category of Japanese OTC drugs > Third-class OTC drugs > Inorganic and organic chemicals > Iodine
- Drugs listed in the Japanese Pharmacopoeia > Chemicals

[Comment]
- Component of Compound Iodine glycerin, Dental iodine glycerin, Iodine tincture
- Same as: C01382
- Therapeutic category: 2612 2699 2790 7190
- ATC code: D08AG03
- Chemical structure group: DG00425
- Product (DG00425): D00108<JP> D04470<JP> D04723<JP>
- Product (mixture): D03283<JP> D04412<JP> D04470<JP> D04723<JP> D04875<JP> D04880<JP> D07709<JP>

[Cross-references]
- CAS: 7553-56-2
- PubChem: 7847176
- ChEBI: 17606
- PDB-CCD: I2I[PDBj]
- LigandBox: D00108
- J-GLOBAL: J44.423E
